Drosophila Toll pathway
Role of Toll-Like Receptors in Pathogen Recognition. S. Janssens, et al. Clin Microbiol Rev. 2003 Oct;16(4):637-646. PMC207104, F3

(A) Drosophila Toll pathway. Drosophila Toll controls dorsoventral axis formation during development and the antifungal and anti-gram-positive organism immune response in the adult fly. In both cases, triggering relies on binding of a host-derived protein, named Spätzle, which is produced as a zymogen that is activated through a serine protease cascade. This proteolytic cascade involves different proteases, both in development and in response to fungal or bacterial challenge. In the Drosophila immune response, the protease cascade is activated by upstream pattern recognition receptors, such as soluble PGRP-SA, which circulates in the hemolymph and recognizes gram-positive pathogen-associated molecular patterns. The pattern recognition receptor responsible for fungal detection has not been characterized yet but may be another member of the PGRP family. Triggering of Toll leads to the recruitment of two adaptor proteins, a MyD88 homolog, Drosophila MyD88 (dMyD88), and tube, a protein with no known homolog in vertebrates. They further transmit the signal to other signaling intermediates and eventually induce the activation of the NF-κB homologue Dif. (B) Drosophila immune deficiency pathway. The immune deficiency (imd) pathway regulates the gram-negative organism immune response in D. melanogaster and was named after one of its intracellular signaling molecules, imd, as the upstream receptor has long been unknown. Recent studies led to the identification of PGRP-LC as the putative gram-negative pattern recognition receptor. PGRP-LC lacks intracellular signaling motifs and might act in concert with a coreceptor or might trigger a protease cascade, which then leads to generation of a ligand for the immune deficiency receptor, analogous to the Toll pathway. Triggering of the immune deficiency receptor induces a signaling cascade which leads to activation of the NF-κB-like transcription factor Relish.

Candidate Drosophila melanogaster genes, from OCR of the figure and alias matching: gd, nec, PGRP-LC, imd
